MNXR205303: reaction in the MetaNetX namespace

Reaction: NADH (MNXM10) + 3alpha,7alpha-dihydroxy-24-oxo-5beta-cholestanoyl CoA (MNXM1104147) + 5 H(+) (MNXM1) = 3alpha,7alpha,24-Trihydroxy-5beta-cholestanoyl-CoA (MNXM1583102) + NAD(+) (MNXM8)
Mass and charge balanced.
Compounds:
- NADH (MNXM10; chebi:57945), C21H27N7O14P2, charge -2, SMILES NC(=O)C1=CN([C@@H]2O[C@H](COP(=O)([O-])OP(=O)([O-])OC[C@H]3O[C@@H](N4C=NC5=C4N=CN=C5N)[C@H](O)[C@@H]3O)[C@@H](O)[C@H]2O)C=CC1
- 3alpha,7alpha-dihydroxy-24-oxo-5beta-cholestanoyl CoA (MNXM1104147; metacycM:CPD-10591), C48H74N7O20P3S, charge -4, SMILES C[C@H](C(=O)CC[C@@H](C)[C@H]1CC[C@H]2[C@@H]3[C@H](O)C[C@@H]4C[C@H](O)CC[C@]4(C)[C@H]3CC[C@]12C)C(=O)SCCNC(=O)CCNC(=O)[C@H](O)C(C)(C)COP(=O)([O-])OP(=O)([O-])OC[C@H]1O[C@@H](N2C=NC3=C2N=CN=C3N)[C@H](O)[C@@H]1OP(=O)([O-])[O-]
- H(+) (MNXM1; mnx:PROTON), H, charge 1, SMILES [H+]
- 3alpha,7alpha,24-Trihydroxy-5beta-cholestanoyl-CoA (MNXM1583102; vmhM:thcholoylcoa), C48H80N7O20P3S, charge 0, SMILES CC(C(=O)SCCNC(=O)CCNC(=O)[C@H](O)C(C)(C)COP(=O)(O)OP(=O)(O)OC[C@H]1O[C@@H](N2C=NC3=C2N=CN=C3N)[C@H](O)[C@@H]1OP(=O)(O)O)C(O)CC[C@@H](C)[C@H]1CC[C@H]2[C@@H]3[C@H](O)C[C@@H]4C[C@H](O)CC[C@]4(C)[C@H]3CC[C@]12C
- NAD(+) (MNXM8; chebi:57540), C21H26N7O14P2, charge -1, SMILES NC(=O)C1=CC=C[N+]([C@@H]2O[C@H](COP(=O)([O-])OP(=O)([O-])OC[C@H]3O[C@@H](N4C=NC5=C4N=CN=C5N)[C@H](O)[C@@H]3O)[C@@H](O)[C@H]2O)=C1

The same reaction in each source database:
- VMH HMR_1708: Nicotinamide adenine dinucleotide + 3alpha,7alpha,24-Trihydroxy-5beta-cholestanoyl-CoA => h + Nicotinamide adenine dinucleotide - reduced + 3a,7a-Dihydroxy-5b-24-oxocholestanoyl-CoA
